SLC1A7 (Homo sapiens): relations recorded in Comparative Toxicogenomics Database
This database curates links between chemicals and genes. Its gene-to-gene pairs are inferred by rule, often only because both genes are linked to the same chemical, so the cited papers may not show a direct effect.

SLC1A7 is affected by Aflatoxin B2 alpha [PMID 30157460]; CGP 52608 [PMID 28238834]; Delta(9)-tetrahydrocannabinol [PMID 29691375]; Nor-9-carboxy-delta9-THC [PMID 30521419]; S-(1,2-dichlorovinyl)-L-cysteine [PMID 35811015]; benzo[a]pyrene [PMID 27901495, 30157460]; bisphenol A [PMID 32028606]; cisplatin [PMID 25596134]; dioxygen [PMID 25596134]; fenofibrate [PMID 25596134]; folic acid [PMID 21867686, 25629700]; ibuprofen [PMID 25596134]; lipopolysaccharide [PMID 35811015]; paracetamol [PMID 25596134, 33387578]; silicon dioxide [PMID 25895662]; valproic acid [PMID 29154799].
SLC1A7 is in a complex with RORA.